BPI/LBP/Plunc superfamily, Plunc
Organism: Homo sapiens
Source: UniProt family, family

Members (5):
BPIFA1, BPIFA2, BPIFA3, BPIFA4P, BPIFB1